Apoptosis leads to Increase, Liver fibrosis
Key event relationship 3759, AOP-Wiki
Upstream event: Apoptosis
Downstream event: Increase, Liver fibrosis

Part of:
- Co-exposure to microplastics and cadmium leading to progression from NAFLD to liver tumorigenesis (AOP 638)